NAD salvage pathway II

Organism: Mus musculus
Source: MouseCyc (gene list; steps from MetaCyc)

Reactions in order:
1. NADP+ + H2O => NAD+ + phosphate (EC 3.1.3.108; RXN-5822; location: periplasm (sensu Gram-negative Bacteria), cytosol)
2. NAD+ + H2O => AMP + β-nicotinamide D-ribonucleotide + 2 H+ (EC 3.6.1.22; NADPYROPHOSPHAT-RXN; location: periplasm (sensu Gram-negative Bacteria), cytosol)
3. β-nicotinamide D-ribonucleotide + H2O => 1-(β-D ribofuranosyl)nicotinamide + phosphate (EC 3.1.3.5; RXN-5841)

Genes (12): Nudt12, Acp2, Acp6, Acp3, Acp5, Acp1, Pxylp1, Acp7, Nmrk2, Nmnat3, Nmnat1, Nmnat2

Identifier: NAD-BIOSYNTHESIS-II
Synonyms: nicotinamide adenine dinucleotide salvage
Pathway class: NAD Biosynthesis
Linked pathways: 1-(β-D ribofuranosyl)nicotinamide -> NAD salvage pathway IV (from nicotinamide riboside)
Expected taxonomic range: Bacteria
Key reactions: NMN 5'-nucleotidase; NAD pyrophosphatase
